taurohyodeoxycholate(out) + 2 Na(+)(out) = taurohyodeoxycholate(in) + 2 Na(+)(in)
Rhea reaction RHEA:72167

Left side:
- taurohyodeoxycholate [taurohyodeoxycholate(1−)] (outside): CHEBI:191407; formula C26H44NO6S, charge -1; SMILES C[C@H](CCC(=O)NCCS(=O)(=O)[O-])[C@H]1CC[C@H]2[C@@H]3C[C@H](O)[C@@H]4C[C@H](O)CC[C@]4(C)[C@H]3CC[C@]12C
- 2 x Na(+) [sodium(1+)] (outside): CHEBI:29101; formula Na, charge 1; SMILES [Na+]
Right side:
- taurohyodeoxycholate [taurohyodeoxycholate(1−)] (inside): CHEBI:191407; formula C26H44NO6S, charge -1; SMILES C[C@H](CCC(=O)NCCS(=O)(=O)[O-])[C@H]1CC[C@H]2[C@@H]3C[C@H](O)[C@@H]4C[C@H](O)CC[C@]4(C)[C@H]3CC[C@]12C
- 2 x Na(+) [sodium(1+)] (inside): CHEBI:29101; formula Na, charge 1; SMILES [Na+]
Reaction SMILES (left to right): [H]N(CCS(=O)(=O)[O-])C(=O)CC[C@@H](C)[C@@]1([H])CC[C@@]2([H])[C@]3([H])C[C@H](O)[C@]4([H])C[C@H](O)CC[C@]4(C)[C@@]3([H])CC[C@@]21C.[Na+].[Na+]>>[H]N(CCS(=O)(=O)[O-])C(=O)CC[C@@H](C)[C@@]1([H])CC[C@@]2([H])[C@]3([H])C[C@H](O)[C@]4([H])C[C@H](O)CC[C@]4(C)[C@@]3([H])CC[C@@]21C.[Na+].[Na+]
Status: approved, transport across a membrane, chemically balanced.

Enzymes curated in Swiss-Prot (3 proteins, 3 organisms):
- Homo sapiens (Human): SLC10A1, Hepatic sodium/bile acid cotransporter (Q14973; by similarity)
- Mus musculus (Mouse): Slc10a1, Hepatic sodium/bile acid cotransporter (O08705; by similarity)
- Rattus norvegicus (Rat): Slc10a1, Hepatic sodium/bile acid cotransporter (P26435; by similarity)

Literature: PMID:10484607
